Histamine H1 receptor (gene HRH1, UniProt P35367, HMDBP02823, locus 3p25); also called H1R, HH1R

Organism: Homo sapiens
Type: enzyme
Location: Cell membrane; Multi-pass membrane protein
General function: Involved in G-protein coupled receptor protein signaling pathway
Specific function: In peripheral tissues, the H1 subclass of histamine receptors mediates the contraction of smooth muscles, increase in capillary permeability due to contraction of terminal venules, and catecholamine release from adrenal medulla, as well as mediating neurotransmission in the central nervous system
Domains: 7tm_1 (PF00001)

Associated metabolites
Cetirizine; Diphenhydramine; Loratadine; Brompheniramine; Fexofenadine; Olanzapine; Chlorpheniramine; Quetiapine; Doxylamine; Risperidone; Histamine; Benzatropine (PMID 16460947); Ziprasidone (PMID 11132243, 7498321); Clemastine (PMID 11752352, 2890562, 6701456, 6387510, 1678430, 7513381, 4074605, 6449094, 1266718, 8930778); Terfenadine (PMID 11752352, 9485522, 8001268, 7654486, 2569356, 2879489); Buclizine (PMID 17139284, 17016423, 11752352); Mirtazapine (PMID 11752352); Dexbrompheniramine (PMID 9691225, 1680053, 1970615, 7714410, 19085565, 11752352); Promazine 5-sulfoxide (PMID 17139284, 17016423, 2899826); Triprolidine (PMID 7214150, 3011460, 10493107, 8907591, 7853212, 10582735, 2568212, 7913608, 2866055, 11752352); Cyproheptadine (PMID 11752352); Chlorpromazine (PMID 2899826, 6189542, 91313, 687395, 25190); Nortriptyline (PMID 7855217, 6096660); Hydroxyzine (PMID 11752352, 17222324, 19057127, 18781943, 1979798); Cinnarizine (PMID 11752352, 2866055); Astemizole (PMID 8001268, 6146346, 3147222, 10597865, 10597866, 6204835, 2892659, 11752352); Trazodone (PMID 11752352, 6086881, 1353628); Azatadine (PMID 9638277, 2568212, 2523301, 7528133, 11752352); Trimipramine (PMID 8863001); Meclizine (PMID 7513381, 1350745, 1362160, 1678430); Carbinoxamine (PMID 7513381, 16574052, 1143714, 19761204, 11752352); Epinastine (PMID 17534605, 1972625, 11752352); Benzquinamide (PMID 17139284, 17016423, 2905706, 6130555); Olopatadine (PMID 15942272, 12046981, 8951675, 15646365, 11496828, 20482305, 20406593, 20402382, 11752352); Propiomazine (PMID 17139284, 17016423, 14035428, 11752352); Tripelennamine (PMID 11752352, 6759742, 996853, 3253717, 10208755, 9226736); Tolazoline (PMID 8487790); Pemirolast (PMID 9433371, 11752352, 7505860); Methdilazine (PMID 17139284, 17016423, 11752352, 9700532, 20012879); Ketotifen (PMID 7893266, 1434122, 16404130, 8836617, 8101246, 18490184, 11752352); Maprotiline (PMID 1353628, 6115693, 6146381); Desloratadine (PMID 15564772, 7581058, 8174605, 11752352, 18336052, 17902729, 12642846, 18797058); Promethazine (PMID 11752352, 12657913, 8098142, 2576052, 3011460, 9442829, 2866055); Mequitazine (PMID 9454781, 7650688, 8808167, 7511558, 12244568, 6418550, 11752352); Emedastine (PMID 7714409, 7714410, 9747899, 19558341, 15553105, 18714531, 11752352); Levocabastine (PMID 11752352, 10631382, 8647296, 9627096, 9551716, 11915520); Doxepin (PMID 15286093, 7238574, 15255990, 3011460, 6086881, 7855217, 19179941, 17685877, 2141000, 11752352); Diphenylpyraline (PMID 17139284, 17016423, 1912125, 1678430, 18977145, 15627433, 11752352); Desipramine (PMID 10467920, 7855217); Orphenadrine (PMID 17139284, 17016423, 2578597); Cyclizine (PMID 11752352, 1983158); Bromodiphenhydramine (PMID 17139284, 17016423, 11752352); Aripiprazole (PMID 17848919); Chlorprothixene (PMID 17139284, 17016423); Trimeprazine (PMID 7713167, 11752352); Paliperidone (PMID 7524043, 7531353, 11132243); Methotrimeprazine (PMID 2899826); Aceprometazine (PMID 17139284, 17016423, 4406367, 11752352); Phenindamine (PMID 17016423, 7650688, 1360991, 1686618, 11752352); Pheniramine (PMID 17016423, 2567596, 7714410, 11526976, 8835636, 20027159, 14506317, 11752352); Chlophedianol (PMID 17139284, 17016423, 11752352, 2905706); Flunarizine (PMID 17139284, 17016423, 20493137); Bepotastine (PMID 16914135, 11752352); Mianserin (PMID 12967590, 11004734, 6302549); Mepyramine (PMID 19544046, 19537525, 19552055, 16402096, 1979798); Betahistine (PMID 18447604, 11700150); Alcaftadine; Antazoline (PMID 16129921); Chloropyramine (PMID 8739342); Dimethindene (PMID 20800486, 8608784); Isothipendyl (PMID 8546983)

Pathways
Acrivastine H1-Antihistamine Action (SMP59881); Alcaftadine H1-Antihistamine Action (SMP62881); Alimemazine H1-Antihistamine Action (SMP59689); Antazoline H1-Antihistamine Action (SMP57584); Astemizole H1-Antihistamine Action (SMP59897); Azatadine H1-Antihistamine Action (SMP59865); Azelastine H1-Antihistamine Action (SMP60741); Bamipine H1-Antihistamine Action (SMP62882); Bepotastine H1-Antihistamine Action (SMP60058); Betahistine H1-Antihistamine Action (SMP60744); Bilastine H1-Antihistamine Action (SMP60170); Bromodiphenhydramine H1-Antihistamine Action (SMP58813); Brompheniramine H1-Antihistamine Action (SMP57579); Buclizine H1-Antihistamine Action (SMP58964); Carbinoxamine H1-Antihistamine Action (SMP58797); Cetirizine H1-Antihistamine Action (SMP59058); Chlorcyclizine H1-Antihistamine Action (SMP58931); Chloropyramine H1-Antihistamine Action (SMP57585); Chlorphenamine H1-Antihistamine Action (SMP56661); Chlorphenoxamine H1-Antihistamine Action (SMP58903); Cinnarizine H1-Antihistamine Action (SMP59110); Clemastine H1-Antihistamine Action (SMP58891); Clocinizine H1-Antihistamine Action (SMP62788); Cyclizine H1-Antihistamine Action (SMP58923); Cyproheptadine H1-Antihistamine Action (SMP59694); Deptropine H1-Antihistamine Action (SMP62883); Desloratadine H1-Antihistamine Action (SMP60201); Dexbrompheniramine H1-Antihistamine Action (SMP57580); Dexchlorpheniramine H1-Antihistamine Action (SMP56811); Dimetindene H1-Antihistamine Action (SMP57582); Diphenhydramine H1-Antihistamine Action (SMP58785); Diphenylpyraline H1-Antihistamine Action (SMP58908); Doxepin H1-Antihistamine Action (SMP59872); Doxylamine H1-Antihistamine Action (SMP58803); Ebastine H1-Antihistamine Action (SMP60204); Embramine H1-Antihistamine Action (SMP62622); Emedastine H1-Antihistamine Action (SMP61040); Epinastine H1-Antihistamine Action (SMP61191); Fenethazine H1-Antihistamine Action (SMP59707); Fexofenadine H1-Antihistamine Action (SMP60218); Flunarizine H1-Antihistamine Action (SMP61047); Histamine H1 Receptor Activation (SMP63452); Histapyrrodine H1-Antihistamine Action (SMP58732); Homochlorcyclizine H1-Antihistamine Action (SMP62795); Hydroxyethylpromethazine H1-Antihistamine Action (SMP59710); Hydroxyzine H1-Antihistamine Action (SMP58936); Isothipendyl H1-Antihistamine Action (SMP59716); Ketotifen H1-Antihistamine Action (SMP59868); Latrepirdine H1-Antihistamine Action (SMP62623); Levocabastine H1-Antihistamine Action (SMP60224); Levocetirizine H1-Antihistamine Action (SMP59114); Loratadine H1-Antihistamine Action (SMP60195); Mebhydrolin H1-Antihistamine Action (SMP61052); Meclizine H1-Antihistamine Action (SMP58956); Mepyramine H1-Antihistamine Action (SMP57583); Mequitazine H1-Antihistamine Action (SMP59720); Methapyrilene H1-Antihistamine Action (SMP58741); Methdilazine H1-Antihistamine Action (SMP59730); Mirtazapine H1-Antihistamine Action (SMP62885); Mizolastine H1-Antihistamine Action (SMP60230); Olopatadine H1-Antihistamine Action (SMP60740); Orphenadrine H1-Antihistamine Action (SMP58808); Oxatomide H1-Antihistamine Action (SMP59044); Oxomemazine H1-Antihistamine Action (SMP59738); Phenbenzamine H1-Antihistamine Action (SMP59702); Phenindamine H1-Antihistamine Action (SMP61190); Pheniramine H1-Antihistamine Action (SMP56662); Phenyltoloxamine H1-Antihistamine Action (SMP58916); Pimethixene H1-Antihistamine Action (SMP62886); Promethazine H1-Antihistamine Action (SMP59211); Propiomazine H1-Antihistamine Action (SMP62625); Pyrrobutamine H1-Antihistamine Action (SMP62887); Quetiapine H1-Antihistamine Action (SMP62884); Quifenadine H1-Antihistamine Action (SMP60743); Rupatadine H1-Antihistamine Action (SMP60235); Talastine H1-Antihistamine Action (SMP57586); Temelastine H1-Antihistamine Action (SMP62880); Terfenadine H1-Antihistamine Action (SMP60208); Thenalidine H1-Antihistamine Action (SMP62894); Thenyldiamine H1-Antihistamine Action (SMP62624); Thiazinamium H1-Antihistamine Action (SMP60742); Thonzylamine H1-Antihistamine Action (SMP58769); Tolpropamine H1-Antihistamine Action (SMP62621); Tripelennamine H1-Antihistamine Action (SMP57587); Triprolidine H1-Antihistamine Action (SMP57581); Tritoqualine H1-Antihistamine Action (SMP62895)

Gene Ontology
Component: cell part; integral to membrane; membrane part; intrinsic to membrane
Function: histamine receptor activity; g-protein coupled amine receptor activity; g-protein coupled receptor activity; transmembrane receptor activity; receptor activity; signal transducer activity; molecular transducer activity
Process: signaling; signaling pathway; cell surface receptor linked signaling pathway; g-protein coupled receptor protein signaling pathway

References
PMID 14702039, PMID 15489334, PMID 18669648, PMID 18691976, PMID 16959974, PMID 15014171, PMID 8280179, PMID 8003029, PMID 7925364